Pathway: heme O biosynthesis
Organism: Methylobacterium nodulans (strain LMG 21967 / CNCM I-2342 / ORS 2060)

Class: Porphyrin-containing compound metabolism

Sub-pathway: heme O from protoheme
Step 1 of 1: Protoheme IX farnesyltransferase, gene ctaB (Mnod_0262), UniProt B8I9Q3, EC 2.5.1.141
  heme b + (2E,6E)-farnesyl diphosphate + H2O = Fe(II)-heme o + diphosphate [RHEA:28070]
  Location: Cell inner membrane; Multi-pass membrane protein
  Evidence for the pathway: by sequence model
